PHF8: pathway-derived functional interactions
Reactome functional interaction network. Organism: Homo sapiens.

- PHF8 acts on [catalysis, same complex] H4C1.
- PHF8 is acted on by [catalysis] CCNB1, CDK1, KMT5A.